An enzyme

[Reaction]
  (S)-ureidoglycolate + NAD(P)+ = N-carbamoyl-2-oxoglycine + NAD(P)H + H+

[Reactions in KEGG]
  (S)-Ureidoglycolate + NAD+ <=> Oxalureate + NADH + H+ (R02935)
  (S)-Ureidoglycolate + NADP+ <=> Oxalureate + NADPH + H+ (R02936)

[Substrates]
  (S)-ureidoglycolate; NAD+; NADP+

[Products]
  N-carbamoyl-2-oxoglycine; NADH; NADPH; H+

[Pathways]
  Purine metabolism (map00230)
  Metabolic pathways (map01100)

Name of this enzyme: ureidoglycolate dehydrogenase [NAD(P)+]
EC 1.1.1.154
Class: Oxidoreductases > Acting on the CH-OH group of donors > With NAD+ or NADP+ as acceptor
Systematic name: (S)-ureidoglycolate:NAD(P)+ oxidoreductase
Also called: ureidoglycolate dehydrogenase (ambiguous)

[Comment]
  Involved in catabolism of purines. The enzyme from the bacterium Arthrobacter allantoicus can use both NAD+ and NADP+ with similar activity. cf. EC 1.1.1.350, ureidoglycolate dehydrogenase (NAD+).

[History]
  EC 1.1.1.154 created 1976, modified 2025

[References]
  van der Drift C et al. S-ureidoglycolate dehydrogenase: purification and properties. Arch Biochem Biophys 145:465-9 (1971) PMID:4399430
